Organism: Conus imperialis
Specific function: Alpha-conotoxins act on postsynaptic membranes, they bind to the nicotinic acetylcholine receptors (nAChR) and thus inhibit them. This toxin blocks neuronal mammalian alpha-7 (human and rat) and alpha-3/beta-2 (human) and muscle alpha-1-beta-1-delta-epsilon (human) nAChRs (PubMed:12384509, PubMed:15609996). Acts voltage-independently (PubMed:12384509). Does not competes with alpha-bungarotoxin for binding to the receptor (PubMed:12384509, PubMed:15609996). Binds to a different site than alpha-conotoxin ImI (PubMed:15609996).

## Associated metabolites
alpha-Bungarotoxin

## Gene Ontology
Cellular component: extracellular region; host cell postsynaptic membrane
Molecular function: toxin activity

## References
PMID 12384509, PMID 15609996

Protein: Alpha-conotoxin ImII (UniProt Q8I6R5, HMDBP12434); also called Alpha-CTx ImII